Acetylcholinesterase (AchE) Inhibition leads to Increased Cholinergic Signaling
Key event relationship 451, AOP-Wiki
Upstream event: Acetylcholinesterase (AchE) Inhibition
Downstream event: Increased Cholinergic Signaling

Part of:
- Acetylcholinesterase inhibition leading to acute mortality (AOP 16)
- Acetylcholinesterase Inhibition leading to Acute Mortality via Impaired Coordination & Movement​ (AOP 312)

Description:
AChE inhibition leading to increased cholinergic signaling manifests across a range of “cholinergic syndrome” symptoms appearing as organ-type-specific responses. In cases of acute cholinergic poisoning, certain signs are often measurable within just a few minutes after exposure to an AChE inhibitor.
One of the earliest and most frequent signs of cholinergic poisoning is constricted pupils (miosis) (Wadia, 1974), which is a manifestation mediated by muscarinic cholinergic receptors. Other manifestations observed in cases of cholinergic poisoning are collectively known as SLUDGE symptoms (Peter):
-
Salivation
-
Lacrimation (tears)
-
Urination
-
Defecations
-
Gastric Cramps
-
Emesis (vomiting)
Other signs of cholinergic poisoning are mediated by nicotinic cholinergic signalling. These include (Costa):
-
Tachycardia,
-
Transient hypertension
-
Muscle fasciculations
-
Twitching
-
Flaccid paralysis
Other signs of increased cholinergic signalling occurring in the lungs and heart include increased bronchial secretion, bronchoconstriction, bradycardia and tachycardia, hypotension and hypertension (Costa, Peter).
This KER is focussed on the signs of increased cholinergic signalling frequently described and/or measured in laboratory, field and clinical studies.

Biological plausibility:
-
Extensive research provides evidence that AchE inhibition is associated with symptoms that are known to be mediated by increased cholinergic signalling. The interaction between increased acetylcholine and enhanced signalling via nicotinic and muscarinic receptors is well-established. Further, cholinergic neurons are known to innervate multiple physiological sites (reviewed in Costa, In Casarett and Doull's Toxicology, Lodish).

Empirical evidence:
-
A study of 200 cases of suicidal ingestion of organophosphorus insecticides in India (1971-1973) documented the incidence of numerous neurological symptoms associated with cholinergic signalling. Miosis (constricted pupils) was nearly universal amongst the patients observed. The table below lists the “Neurological Findings Associated with Organophosphorus Insecticide Poisoning” (Wadia, 1974).
Neurological signs | Patients (number) | Incidence (%)
Miosis | 190 | 95
Impaired consciousness | 20 | 10
Fasciculations | 54 | 27
Convulsions | 2 | 1
Paralytic signs | 52 | 26
-
Pigs exposed to the AChE inhibitor, dichlorvos showed signs of cholinergic overstimulation, which included miosis, cyanosis, tremor, excess secretions and fasciculations. Measurement of AChE levels confirmed that dichlorvos treatment inhibited AChE activity. (Cui, 2013).
-
Mice exposed to AChE inhibitor, propoxur, showed overt signs of cholinergic signalling at the highest dose tested (5 mg/kg) - depression, tremor and salivation (Kobayashi, 1985)
-
In Japanese Quail, increased cholinergic signaling in the form of salivation and convulsions was seen in response to 2 different AchE inhibitors, dichlorvos and fenitrothion. (Kobayashi, 1983)
-
Sparrows exposed to lethal doses of the AChE inhibitor, fenthion, showed the following symptoms indicative of increased cholinergic signalling: body tremors, weakness, ataxia, loss of balance, partial paralysis (in the wings), full paralysis (of the legs), and salivation (Hunt, 1991)
-
Spontaneous movement in zebrafish embryos is regulated by cholinergic nicotinic receptors and is associated with developing primary and secondary motor neurons. These spontaneous movements were enhanced by treatment with dichlorvos, diazinon, and chlorpyrifos (Watson, 2014)

Uncertainties and inconsistencies:
-
Exposure to high levels of AchE inhibiting insecticides (organophosphates and carbamates) is considered a factor contributing to GWS, a collection of neurological symptoms experienced by soldiers after the Persian Gulf War. Symptoms included fatigue, mood-cognitive problems, musculoskeletal symptoms. Factor analysis indicated cognitive impairment, ataxia and arthro-myo-neuropathy in some veterans and these symptoms were interpreted to reflect exposure to centrally acting anti-AChEs (Soreq & Seidman, 2001, Haley, 1997, Golomb, 2008)

Quantitative understanding:
-
Signs of cholinergic toxicity/poisoning can show up within minutes of exposure in humans and mammals.
-
In humans signs of increased cholinergic signalling…
-
Pigs exposed to the AChE inhibitor, dichlorvos showed signs of cholinergic overstimulation within 5 minutes of treatment. AChE levels measured within 30 minutes of dichlorvos treatment showed significant inhibition, which continued to decrease over the course of the experiment (6 hours)(Cui, 2013).
-
Dichlorvos treatment (3-4 mg/kg) led to nervous system disruption within 7-15 minutes, whereas the response to fenitrothion treatment took longer. Quail treated with 250-350 mg/kg fenitrothion showed cholinergic signs 6-120 minutes post-treatment (Kobayashi, 1983)
-
A comparison of 5 organophosphate and 2 carbamate pesticides in rats showed dose-response data for a number of cholinergic signs (Moser 1995). The overall clinical picture of toxicity was similar but differences emerged in terms of specific signs, dose-response, and time-course.
-
Mice treated with propoxur demonstrated the following signs of increased cholinergic signalling within the timeframes noted in response to each tested dose.
AChE Inhibitor | Dose | Time (post injection) | Cholinergic symptoms
Propoxur | 2 mg/kg | 60 minutes | no apparent toxic signs
o-sec-butylphenyl methylcarbamate (BPMC) | 10 mg/kg | 60 minutes | no apparent toxic signs
o-sec-butylphenyl methylcarbamate (BPMC) | 50 mg/kg | 15-40 minutes | depression
Propoxur | 5 mg/kg | 5-30 minutes | depression, tremor and salivation
Mice treated with sublethal doses of BPMC (10 mg/kg) and propoxur (2 mg/kg) had increased acetylcholine and decreased acetylcholinesterase activity in the forebrain at 10 min post-treatment (Kobayashi, 1985).

Taxonomic applicability:
Acetylcholine, the enzymes needed to generate it, and acetylcholine receptors have been described within metazoans in bilaterians (vertebrates, echinoderms, insects, nematodes, and annelids, etc.) and cnidarians (sea anemones, corals and hydrozoans). Acetylcholine receptors have not been described in placozoans, poriferans, and ctenophores, nor outside of metazoans. (Faltine-Gonzalez, 2018).

References:
-
Costa. Toxic effects of pesticides. In Casarett and Doull's Toxicology: The Basic Science of Poisons. 9th ed. pp 1055-1106.
-
Golomb, BA, Acetylcholinesterase inhibitors and Gulf War illnesses, Proc Natl Acad Sci USA. 2008 Mar 18; 105(11):4295-300.
-
Haley, R. W., Kurt, T. L. & Hom, J. Is there a Gulf War Syndrome? Searching for syndromes by factor analysis of symptoms. J. Am. Med. Assoc. 277, 215–222 (1997).
-
Cui J, Li CS, He XH, Song YG. Protective effects of penehyclidine hydrochloride on acute lung injury caused by severe dichlorvos poisoning in swine. Chin Med J (Engl). 2013; 126(24):4764-70.
-
Hunt KA, Bird DM, Mineau P, Shutt L. 1991. Secondary poisoning hazard of fenthion to American kestrels. Arch Environ Contam Toxicol 21:84–90.
-
Kobayashi H, Yuyama A, Kajita T, Shimura K, Ohkawa T, Satoh K. 1985. Effects of insecticidal carbamates on brain acetylcholine content, acetylcholinesterase activity and behavior in mice. Toxicol Lett 29:153–159.
-
Kobayashi H, Yuyama A, Kudo M, Matsusaka N. 1983. Effects of organophosphorus compounds, O,O‐dimethyl‐o‐(2,2‐dichlorovinyl)phosphate (DDVP) and O,O‐dimethyl‐o‐(3‐methyl 4‐nitrophenyl)phosphorothioate (fenitrothion), on brain acetylcholine content and acetylcholinesterase activity in Japanese quail. Toxicology 28:219–227
-
Faltine-Gonzalez, DZ, Layden, MJ., The origin and evolution of acetylcholine signaling through AchRs in metazoans. bioRxiv 424804; doi: https://doi.org/10.1101/424804
-
Moser, VC. (1995). Comparisons of the acute effects of cholinesterase inhibitors using a neurobehavioral screening battery in rats. Neurotoxicol. Teratol. 17:617-625.